Relations of Homo sapiens ZP4 in Comparative Toxicogenomics Database, through Pathway Commons
This database curates links between chemicals and genes. Its gene-to-gene pairs are inferred by rule, often only because both genes are linked to the same chemical, so the cited papers may not show a direct effect.

ZP4 is affected by CGP 52608 [PMID 28238834]; N(alpha)-methyl-L-tryptophan [PMID 31054353]; Resveratrol [PMID 23557933]; aflatoxin B1 [PMID 27153756]; benzo[a]pyrene [PMID 27901495]; paracetamol [PMID 26690555].
ZP4 is in a complex with RORA.